Caption: Conceptual diagram of ML feature engineering for HESM. Schematic illustration of multistage feature evolution in the catalytic model, highlighting the features contained in each model stage and the corresponding changes. The central part presents a hierarchical framework that influences the catalytic performance of doped surfaces, including three key factors: intrinsic properties of the active center, local coordination field distortion, and global electron redistribution. The four insets along the pathway respectively represent: (I) Nine initial features; (II) The parameters considered the geometric structure weights wL (dM1 and dM2); (III) Further refinement of the model incorporates parameters into the geometric structure weight wG (ds and ds2); (IV) A single‐site model extracted from the periodic structure. Gray and Blue spheres represent the host and doped atoms, respectively. Yellow and red spheres represent oxygen atoms within the MO2 lattice and oxygen intermediates, respectively
Paper: Hierarchical Embedded Sphere Model: An Interpretable ML‐Guided Multiscale Descriptor Engineering Decodes OER Activity on TM@MO2 Catalysts. Ziyuan Li, et al. Adv Sci (Weinh). 2026 Feb;13(11). PMC12931158, F2
Pathway figure: Conceptual diagram of ML feature engineering for HESM
